Repeat expansion disease: Progress and puzzles in disease pathogenesis
Repeat expansion disease: Progress and puzzles in disease pathogenesis. Albert R. La Spada, et al. Nat Rev Genet. ;11(4):247-258. PMC4704680, F2

For a subset of repeat expansion diseases, sense and anti-sense transcripts are produced from the the repeat region. In these cases, one transcript may cause toxicity through a RNA gain-of-function pathway and the other transcript, which is generated in opposite orientation, may yield a toxic poly amino-acid tract containing protein. In the example shown here for SCA8, a transcript containing a CUG repeat expansion is hypothesized to produce toxicity, and a polyglutamine protein encoded from an anti-sense transcript is predicted to simultaneously produce toxicity. Even for diseases that do not exhibit bidirectional overlapping transcription, such as SCA3, concomitant RNA toxicity from the RNA transcript containing the CAG repeat expansion has been proposed. Hence, one must now consider the potential toxic contribution of different gene products (RNA and protein) from the sense strand - as well as the potential toxic contribution of different gene products from anti-sense overlapping transcription.
